Automatic matches of the figure's words to Homo sapiens gene names (unchecked): PINK1, MLKL, RIPK3

Caption: Schematic of the proposed pathways whereby mitochondrial dysfunction impacts chronic obstructive pulmonary disease pathogenesis. Exposure to cigarette smoke causes mitochondrial dysfunction, including elevated mitochondrial reactive oxygen species (mtROS) production and mitochondrial depolarization (−Δψm). Release of mitochondrial damage-associated molecular patterns (DAMPs) may trigger inflammatory and apoptosis pathways. Autophagy and mitophagy activated in response to cigarette smoke exposure may impact various cellular processes that range from protective to maladaptive. These processes include the turnover of ubiquitinated proteins and mitochondria, activation of apoptosis, cilia turnover, activation of the necroptosis pathway, and inhibition of cellular senescence. Epithelial cell injury/cell death may contribute to adverse phenotypes in chronic obstructive pulmonary disease. MLKL = mixed lineage kinase domain-like pseudokinase; mtDNA = mitochondrial DNA; PARK2 = Parkin; PINK1 = phosphatase and tensin homolog–induced putative kinase 1; RIPK3 = receptor interacting protein kinase-3; ROS = reactive oxygen species.
Paper: Mitochondrial Dysfunction as a Pathogenic Mediator of Chronic Obstructive Pulmonary Disease and Idiopathic Pulmonary Fibrosis. Stefan W. Ryter, et al. Ann Am Thorac Soc. 2018 Dec;15(Suppl 4):S266-S272. PMC6944396, F1
Pathway figure: Schematic of the proposed pathways whereby mitochondrial dysfunction impacts chronic obstructive pulmonary disease pathogenesis
